Reaction: H+ + NADPH + 2,3-Heptanedione <-> NADP+ + 3-Hydroxyheptan-2-one (SABIO-RK)
MetaNetX Reaction: MNXR133640

Caenorhabditis elegans: L-xylulose reductase (EC 1.1.1.10), dhs-21 (Q21929). Source: DHS-21, a dicarbonyl/L-xylulose reductase (DCXR) ortholog, regulates longevity and reproduction in Caenorhabditis elegans (PMID 21477590).
  - H+ + NADPH + 2,3-Heptanedione => 3-Hydroxyheptan-2-one + NADP+; recombinant; pH 7; concentration(2,3-Heptanedione) 2e-05 to 0.008 M, kcat/Km(2,3-Heptanedione) 1.336e+05 M^-1 s^-1, Km(2,3-Heptanedione) 2e-05 M, kcat 2.84 s^-1, concentration(NADPH) 0.0001 M
Caenorhabditis elegans: carbonyl reductase (NADPH) (EC 1.1.1.184), dhrs-4 (G5EGA6). Source: Bioinformatic and biochemical characterization of DCXR and DHRS2/4 from Caenorhabditis elegans (PMID 21300042).
  - NADPH + 2,3-Heptanedione + H+ => NADP+ + 3-Hydroxyheptan-2-one
Cavia porcellus: L-xylulose reductase (EC 1.1.1.10), DCXR (Q920N9). Source: Molecular characterization of mammalian dicarbonyl/L-xylulose reductase and its localization in kidney (PMID 11882650).
  - 2,3-Heptanedione + H+ + NADPH => 3-Hydroxyheptan-2-one + NADP+; tissue liver; recombinant; pH 7, 25 °C; kcat 30 s^-1, Km(2,3-Heptanedione) 0.00011 M, kcat/Km(2,3-Heptanedione) 2.73e+05 M^-1 s^-1
Homo sapiens: L-xylulose reductase (EC 1.1.1.10), DCXR (Q7Z4W1). Source: Molecular characterization of mammalian dicarbonyl/L-xylulose reductase and its localization in kidney (PMID 11882650).
  - NADPH + H+ + 2,3-Heptanedione => 3-Hydroxyheptan-2-one + NADP+; tissue kidney; recombinant; pH 7, 25 °C; kcat/Km(2,3-Heptanedione) 2.02e+05 M^-1 s^-1, Km(2,3-Heptanedione) 8.9e-06 M, kcat 1.8 s^-1
Mesocricetus auratus: L-xylulose reductase (EC 1.1.1.10), DCXR (Q91XV4). Source: Molecular characterization of mammalian dicarbonyl/L-xylulose reductase and its localization in kidney (PMID 11882650).
  - NADPH + H+ + 2,3-Heptanedione => 3-Hydroxyheptan-2-one + NADP+; tissue liver; recombinant; pH 7, 25 °C; kcat 24 s^-1, Km(2,3-Heptanedione) 8e-05 M, kcat/Km(2,3-Heptanedione) 3e+05 M^-1 s^-1
Mus musculus: L-xylulose reductase (EC 1.1.1.10), Dcxr (Q91X52). Source: Molecular characterization of mammalian dicarbonyl/L-xylulose reductase and its localization in kidney (PMID 11882650).
  - H+ + NADPH + 2,3-Heptanedione => 3-Hydroxyheptan-2-one + NADP+; tissue kidney; recombinant; pH 7, 25 °C; Km(2,3-Heptanedione) 0.00021 M, kcat 24 s^-1, kcat/Km(2,3-Heptanedione) 1.14e+05 M^-1 s^-1
Mus musculus: 3alpha-hydroxysteroid dehydrogenase (B-specific) (EC 1.1.1.50). Source: Purification and characterization of NADP+-dependent 3 alpha-hydroxysteroid dehydrogenase from mouse liver cytosol (PMID 3170514).
  - H+ + NADPH + 2,3-Heptanedione => 3-Hydroxyheptan-2-one + NADP+; tissue liver; rate law Michaelis-Menten; pH 7, 25 °C; concentration(NADPH) 7.5e-05 M, Vmax/Km(2,3-Heptanedione) 0.4283 katal M^-1 g^-1, Km(2,3-Heptanedione) 7.7e-05 M, Vmax 3.3e-05 mol s^-1 g^-1
Rattus norvegicus: L-xylulose reductase (EC 1.1.1.10), Dcxr (Q920P0). Source: Molecular characterization of mammalian dicarbonyl/L-xylulose reductase and its localization in kidney (PMID 11882650).
  - NADPH + H+ + 2,3-Heptanedione => NADP+ + 3-Hydroxyheptan-2-one; tissue kidney; recombinant; pH 7, 25 °C; kcat/Km(2,3-Heptanedione) 1.17e+05 M^-1 s^-1, Km(2,3-Heptanedione) 0.00012 M, kcat 14 s^-1